Curated lipid reactions of one Homo sapiens enzyme (SwissLipids):

- 1,2-diacyl-sn-glycero-3-phospho-1D-myo-inositol => 1,2-diacyl-sn-glycero-3-phospho-1D-myo-inositol [RHEA:38692]

Together, these records describe PITPNC1 (Cytoplasmic phosphatidylinositol transfer protein 1, Q9UKF7, 2), Homo sapiens.